Organisms with evidence: Arabidopsis thaliana
Source: PlantCyc 17.0

Reactions in order:
1. L-phenylalanine + pyruvate <=> 3-phenyl-2-oxopropanoate + L-alanine (EC 2.6.1.58)
   enzyme: L-phenylalanine:pyruvate aminotransferase [Arabidopsis thaliana], encoded by TAA1 (AT1G70560); evidence: PMID 18394996, 18394997. Note: The TAA1 protein is involved in the formation of indole-3-pyruvate, a precursor to indole-3-acetate (IAA), a biologically important auxin that acts as a phytohormone in many plant species [PMID 18394996, 18394997, 15749753]. In vitro assays reveal that this pyridoxal 5'-phosphate (PLP)-dependent aminotransferase can act on a number of different L-amino acids, including L-phenylalaine, L-tyrosine, L-leucine, L-alanine, L-methionine, and L-glutamine using either pyruvate or 2-oxoglutarate as a cosubstrate. However, enzymatic assays, in silico docking experiments, and mutant phenotypic analyses all suggest that L-tryptophan is the in vivo substrate for this enzyme [PMID 18394996, 18394997]. TAA1 has a Km of 0.29 mM and a Vmax of 12.9 μM/min when tested with L-tryptophan and pyruvate. It is unclear whether pyruvate or 2-oxoglutarate is the more biologically relevant cosubstrate for this enzyme. The gene encoding this protein was identified in screens for shade avoidance mutants and mutants with a weak ethylene insensitivity suggesting that the auxin synthesized through a TAA1-mediated pathway is particularly important for the responses to specific environmental and hormonal stimuli. In addition, normal developmental processes, such as embryogenesis, that require proper auxin levels, are disrupted when TAA1 and one or more of its closely related family members (i.e. TAR1 and TAR2) are knocked-out in Arabidopsis plants. This enzyme activity appears to be widely distributed in the plant kingdom, based on the ability of enzymatic extracts from 30 different species distributed among 16 families, to catalyze the formation of IPA in a transaminase reaction. Three species of algae also have this activity.
2. L-phenylalanine + 2-oxoglutarate <=> 3-phenyl-2-oxopropanoate + L-glutamate (EC 2.6.1.1, 2.6.1.57, 2.6.1.27)
   enzyme: aromatic-amino-acid transaminase [Arabidopsis thaliana], encoded by ACS12 (AT5G51690); evidence: PMID 12968022. Note: When recombinantly expressed in E. coli, this enzyme was shown not to have ACS activity.
   enzyme: L-phenylalanine:2-oxoglutarate aminotransferase [Arabidopsis thaliana], encoded by TAA1 (AT1G70560); evidence: PMID 18394996, 18394997. Note: The TAA1 protein is involved in the formation of indole-3-pyruvate, a precursor to indole-3-acetate (IAA), a biologically important auxin that acts as a phytohormone in many plant species [PMID 18394996, 18394997, 15749753]. In vitro assays reveal that this pyridoxal 5'-phosphate (PLP)-dependent aminotransferase can act on a number of different L-amino acids, including L-phenylalaine, L-tyrosine, L-leucine, L-alanine, L-methionine, and L-glutamine using either pyruvate or 2-oxoglutarate as a cosubstrate. However, enzymatic assays, in silico docking experiments, and mutant phenotypic analyses all suggest that L-tryptophan is the in vivo substrate for this enzyme [PMID 18394996, 18394997]. TAA1 has a Km of 0.29 mM and a Vmax of 12.9 μM/min when tested with L-tryptophan and pyruvate. It is unclear whether pyruvate or 2-oxoglutarate is the more biologically relevant cosubstrate for this enzyme. The gene encoding this protein was identified in screens for shade avoidance mutants and mutants with a weak ethylene insensitivity suggesting that the auxin synthesized through a TAA1-mediated pathway is particularly important for the responses to specific environmental and hormonal stimuli. In addition, normal developmental processes, such as embryogenesis, that require proper auxin levels, are disrupted when TAA1 and one or more of its closely related family members (i.e. TAR1 and TAR2) are knocked-out in Arabidopsis plants. This enzyme activity appears to be widely distributed in the plant kingdom, based on the ability of enzymatic extracts from 30 different species distributed among 16 families, to catalyze the formation of IPA in a transaminase reaction. Three species of algae also have this activity.
   enzyme: aromatic-amino-acid transaminase [Arabidopsis thaliana], encoded by ACS10 (AT1G62960); evidence: PMID 12968022
   enzyme: glutamate:phenylpyruvate aminotransferase [Petunia x hybrida], encoded by PPY-AT; evidence: PMID 24270997. Note: The aromatic amino acid transferase of Cucumis melo (ArAT1) was used as matrix for a tBlastn search in a Petunia RNA-seq database to identify a potential corresponding aromatic amino acid transferase in Petunia x hybrida. The gene identified, i.e. PPY-AT was shown to encode a cytosolic phenylpyruvate aminotransferase. The phenylpyruvate aminotransferase was cloned, recombinantly expressed in E. coli and purified to homogeneity. The kinetic parameters of the enzyme in vitro showed a clear preference of L-tyrosine as amino donor and 2-oxo-3-phenylpropanoate as substrate converting the latter to L-phenylalanine under release of 4-hydroxyphenylpyruvate. However, the petunia phenylpyruvate aminotransferase could also use L-glutamate but with clearly less efficiency. The PPY-AT also catalyzed the reverse reaction preferring L-phenylalanine and 4-hydroxyphenylpyruvate yielding 2-oxo-3-phenylpropanoate and releasing L-tyrosine in the process and also accepted with lower catalytic efficiency 2-oxoglutarate as co-substrate which resulted in the formation of 2-oxo-3-phenylpropanoate and L-glutamate. The molecular function of PPY-AT was demonstrated in vivo utilizing RNAi transgenic lines of Petunia with down regulated key enzymes in the arogenate pathway. The RNAi lines suppressed in ADT1 (arogenate dehydratase) and PPA-AT (prephenate aminotransferase) could be rescued indicating an alternative phenylalanine pathway originating from prephenate. In addition feeding of 15N labeled L-tyrosine to Petunia petals recovered the label in L-phenylalanine in RNAi ADT1 PPA-AT plants. Down-regulating and overexpressing PPY-AT lead to a simultaneous decrease or increase of the L-phenylalanine level and depletion of L-tyrosine resulted in equal reduction of L-phenylalanine. Utilizing green fluorescent protein (GFP) reporter constructs and confocal microscopy PPY-AT was localized exclusively to the cytosol. PPY-AT was expressed in a rhythmic pattern peaking every 15 hours which coincided with L-phenylalanine levels and L-phenylalanine-derived volatiles in Petunia flowers.
   enzyme: glutamate:phenylalanine aminotransferase [Cucumis melo], encoded by ArAT1; evidence: PMID 20065117, 24270997. Note: The aromatic amino acid transferase of Cucumis melo (ArAT1) was identified mining the melon EST database for sequence similarities to tyrosine transaminases. The gene was cloned and expressed in E. coli and shown to be involved in the formation of L-phenylalanine-derived volatiles in melon. The gene ArAT1 was cloned, recombinantly expressed and partially purified in E. coli and shown to encode a cytosolic phenylpyruvate aminotransferase. The kinetic parameters of the enzyme in vitro showed a clear preference of L-tyrosine as amino donor and 2-oxo-3-phenylpropanoate as substrate converting the latter to L-phenylalanine under release of 4-hydroxyphenylpyruvate. The melon phenylpyruvate aminotransferase could also use L-glutamate but with clearly less efficiency. The ArAT1 also catalyzed the reverse reaction preferring L-phenylalanine and 4-hydroxyphenylpyruvate yielding 2-oxo-3-phenylpropanoate and releasing L-tyrosine in the process and also accepted with lower catalytic efficiency 2-oxoglutarate as co-substrate which resulted in the formation of 2-oxo-3-phenylpropanoate and L-glutamate.
3. 3-phenyl-2-oxopropanoate + H+ => phenylacetaldehyde + CO2 (EC 4.1.1.43)
   no enzyme is linked to this step in the database
   follows step 1
4. H+ + phenylacetaldehyde + NADH <=> 2-phenylethanol + NAD+ (EC 1.1.1.1)
   enzyme: phenylacetaldehyde reductase [Rosa hybrid cultivar], encoded by PAR; evidence: PMID 17928708. Note: A cDNA clone was isolated from rose flower petals. The cDNA was recombinantly expressed in E.coli and the molecular weight of the protein was determined at 56.5 kDa. The protein was shown to catalyze the conversion of phenylacetaldehyde to 2-phenylethanol in the prescence of NADPH or NADP.

Genes (6): TAA1, ACS12, ACS10, PPY-AT, ArAT1, PAR

This is the pathway L-phenylalanine degradation III

Identifier: PWY-5079
Pathway class: L-phenylalanine Degradation
References: PMID 1478472, 12902239, 15933030, 12499363

Summary:
Summary from MetaCyc: While Saccharomyces cerevisiae can utilize only a limited range of carbon sources [PMID 1478472] it can obtain its nitrogen from many different sources, including most amino acids. The most common mechanism for retrieving the nitrogen from amino acids is transamination, using 2-oxoglutarate or other 2-oxo acids as amino acceptors. This process leaves the carbon skeleton of the amino acid intact, in the form of a 2-oxo acid. In a few cases the resulting 2-oxo acid can be directly fed into central metabolism (such as the case of L-alanine and its derived 2-keto acid, pyruvate). In most cases, though, the 2-oxo acids resulting from transamination are not intermediates of central metabolism, and are excreted from the cells after some transformation. An important and common pathway for catabolism of amino acids by yeast is the Ehrlich pathway. In this pathway, following transamination of an amino acid into the corresponding 2-oxo acid, the 2-oxo acid is decarboxylated to an aldehyde. Depending on the redox status of the cells [PMID 12902239], the aldehydes can then be either reduced (by alcohol dehydrogenases) to alcohols, which are called collectively "fusel alcohols", or oxidized by aldehyde dehydrogenases to organic acids (“fusel acids”) [PMID 15933030]. Aromatic amino acids, such as L-phenylalanine, can be used as a nitrogen source, but not as a carbon source. Following the transamination of L-phenylalanine to 2-oxo-3-phenylpropanoate, the 2-oxo acid is converted to phenylacetaldehyde and eventually 2-phenylethanol, which is excreted from the cell [PMID 12902239]. The first step is performed by either of two aromatic amino acid transaminases. aromatic amino acid aminotransferase II is the main catabolic enzyme, and accepts 2-oxo-3-phenylpropanoate, pyruvate or 4-hydroxyphenylpyruvate, but not 2-oxoglutarate, as the amino acceptor [PMID 6763508, 9491082]. However, a reaction utilizing 2-oxoglutarate as the amino acceptor has also been demonstrated, and is likely catalyzed by aromatic amino acid aminotransferase I [PMID 6763508, 9491082, 9491083]. Once transaminated, the 2-oxo acid is decarboxylated by either of four decarboxylases, although recent results suggest that the main decarboxylase performing this reaction in vivo is the CPLX-7007 encoded by the gene G-9197, whose expression increased 30-fold when L-phenylalanine replaced ammonia as the culture's nitrogen source [PMID 15933030]. The last step of this pathway can be performed by any of the yeast alcohol dehydrogenases [PMID 12499363].
